Lrfn2 (MGI:MGI:1917780)
Organism: Mus musculus
Type: Gene Ontology causal activity model

Annotated activities:
- Lrfn2 has protein binding; input Dlg4 [physical interaction: PMID 16828986]
Other statements:
- Lrfn2 (located in cell surface) [direct assay: PMID 16828986]